Wdr7 (MGI:MGI:1860197)
GO-CAM causal activity model. Organism: Mus musculus.

Annotated activities:
- Wdr7 has no recorded molecular function [no data found: GO_REF:0000015]
- Wdr7 acts causally upstream of or within hematopoietic progenitor cell differentiation [mutant phenotype: PMID 24029230]